Pathway: biotin biosynthesis
Organism: Carboxydothermus hydrogenoformans (strain ATCC BAA-161 / DSM 6008 / Z-2901)

Class: Cofactor biosynthesis

Sub-pathway: biotin from 7,8-diaminononanoate
Step 2 of 2: Biotin synthase, gene bioB (CHY_0889), UniProt Q3ADP5, EC 2.8.1.6
  (4R,5S)-dethiobiotin + (sulfur carrier)-SH + 2 reduced [2Fe-2S]-[ferredoxin] + 2 S-adenosyl-L-methionine = (sulfur carrier)-H + biotin + 2 5'-deoxyadenosine + 2 L-methionine + 2 oxidized [2Fe-2S]-[ferredoxin] [RHEA:22060]
  Cofactors: [4Fe-4S] cluster, [2Fe-2S] cluster
  Evidence for the pathway: by sequence model
